Organism: Saccharomyces cerevisiae S288C
Source: Saccharomyces Genome Database

Repressed targets (1):
- UGA4 (YDL210W), Uga4p: cellular response to proline; chromatin immunoprecipitation-qPCR, cellular response to proline; gamma-aminobutyric acid import

Targets with no stated sign (1):
- UGA1 (YGR019W), 4-aminobutyrate transaminase: chromatin immunoprecipitation-qPCR, cellular response to proline

Regulator: DAL80
Regulator gene: YKR034W, Dal80p
